MNXR200138: reaction in the MetaNetX namespace

Reaction: Erinacine A (MNXM1366523) = erinacine B (MNXM1559901)
Mass and charge balanced.
Compounds:
- Erinacine A (MNXM1366523; chebi:175499), C25H36O6, charge 0, SMILES CC(C)C1=C2C3=CC=C(C=O)C[C@H](O[C@@H]4OC[C@@H](O)[C@H](O)[C@H]4O)[C@]3(C)CC[C@@]2(C)CC1
- erinacine B (MNXM1559901; metacycM:CPD-26058), C25H36O6, charge 0, SMILES CC(C)C1=C2[C@H]3CC=C(C=O)[C@H]4O[C@H]5[C@@H](OC[C@@H](O)[C@@H]5O)O[C@@H]4[C@]3(C)CC[C@@]2(C)CC1

The same reaction in each source database:
- MetaCyc RXN-23580: erinacine B => erinacine A
